Relations of Homo sapiens FGB in Comparative Toxicogenomics Database, through Pathway Commons
Pathway Commons computed the links between genes from records about chemicals. Many just mean that two genes share a chemical or a treatment in the cited papers.

FGB controls expression of IL6 [PMID 19750100].
FGB has its expression controlled by BMP4 [PMID 34480604]; EGF [PMID 34480604]; FGF1 [PMID 34480604]; FGF2 [PMID 34480604]; FGF9 [PMID 34480604]; HGF [PMID 34480604]; INHBA [PMID 34480604]; NAT10 [PMID 35877022]; NOG [PMID 27188386]; WNT3A [PMID 34480604].
FGB has its state changed by CYP3A4 [PMID 12616980, 12616983, 12618251, 14561536, 15288212, 22524704].
FGB is affected by 17alpha-ethynylestradiol [PMID 12616980, 12616983, 12618251, 14561536, 15288212]; 17beta-estradiol [PMID 15913882, 20838740]; 2,3,7,8-tetrachlorodibenzodioxine [PMID 15644576, 17884332, 20106945, 21632981]; ADP [PMID 17303692]; CHIR 99021 [PMID 34480604]; L-ascorbic acid [PMID 34480604]; L-ascorbic acid 2-phosphate [PMID 34480604]; O-methyleugenol [PMID 32234424]; XAV939 [PMID 34480604]; acetylsalicylic acid [PMID 17303692]; aldehyde [PMID 25014914]; amphotericin B [PMID 28534445]; arotinoid acid [PMID 34480604]; azaspiracid [PMID 28939011]; benzo[a]pyrene [PMID 19770486, 20440473, 21715664, 22178795, 22316170, 26238291 and 3 more]; beta-naphthoflavone [PMID 19737606]; bisphenol A [PMID 30903817, 33376534]; butanal [PMID 26079696]; cadmium atom [PMID 36602393]; cisplatin [PMID 27392435]; copper(II) sulfate [PMID 19549813]; cortisol [PMID 34480604]; crocidolite asbestos [PMID 29553831]; cyclosporin A [PMID 20106945, 23830897, 25562108, 27989131]; dicrotophos [PMID 28302478].
FGB is affected by dienogest [PMID 15288212]; dorsomorphin [PMID 27188386]; gestodene [PMID 12616980, 12616983, 12618251]; levonorgestrel [PMID 12618251, 15288212]; mercury dibromide [PMID 26272509, 27188386]; methylmercury chloride [PMID 23179753, 27188386]; norethisterone [PMID 14561536]; norgestimate [PMID 12618251]; ochratoxin A [PMID 29274910, 31276768]; paracetamol [PMID 29067470]; pentanal [PMID 26079696]; perfluorobutanesulfonic acid [PMID 33772556]; perfluorooctane-1-sulfonic acid [PMID 33772556]; perfluorooctanoic acid [PMID 18467677, 25868421, 26794494, 33772556]; phenylmercury acetate [PMID 26272509, 27188386]; poly(ethylene glycol) [PMID 24888373]; progesterone [PMID 19690047, 21540246]; propanal [PMID 26079696]; quercetin [PMID 21632981]; silicon dioxide [PMID 25895662]; sodium arsenite [PMID 29301061, 29361514, 37682722]; tris(2-butoxyethyl) phosphate [PMID 29024780]; valproic acid [PMID 15901671, 23179753, 25979313, 27188386, 28001369, 29154799 and 1 more].
FGB is in a complex with FGA [PMID 19296670]; FGG [PMID 19296670].